microRNA: mmu-miR-339-3p
Species: Mus musculus
Database: miRTarBase
Content: experimentally tested microRNA to target interactions; genes are those of the organism named

Repressed targets with strong evidence (1):
- Oprm1 (opioid receptor, mu 1): Flow, Immunocytochemistry, Luciferase reporter assay, qRT-PCR; PMID 23085997

Weak evidence from HITS-CLIP, PMID 21258322 (2):
Idi1, Rbms2

Weak evidence from HITS-CLIP, PMID 25083871 (1):
Ece1
